Dental pulp stem cell (DPSC)-derived exosomes can reduce macrophage M1 polarization through the ROS-MAPK-NFKB P65 signaling pathway in SCI treatment
Stem Cell-Derived Extracellular Vesicle-Mediated Therapeutic Signaling in Spinal Cord Injury. Raju Poongodi, et al. Int J Mol Sci. 2025 Jan;26(2). PMC11765593, F4

Dental pulp stem cell (DPSC)-derived exosomes can reduce macrophage M1 polarization through the ROS-MAPK-NF-κB P65 signaling pathway in SCI treatment. Disrupting the cycle between ROS and M1 macrophage polarization might also be a potentially effective treatment, as it reduces secondary damage. Reprinted with permission from Liu, C., Hu, F., Jiao, G., Guo, Y., Zhou, P., Zhang, Y., Zhang, Z., Yi, J., You, Y., Li, Z., Wang, H., Zhang, X. (2022). Copyright 2022 Journal of Nanobiotechnology, Springer Nature [84]

Candidate Homo sapiens genes, from OCR of the figure and alias matching: MAPK3, MAPK1, RELA, SYT1, GORASP1, WNK1, CORD1
